MNXR142871: Apelin (1-12) exchange

Reaction: Apelin (1-12) [side 1] = Apelin (1-12) [side 2]
Mass and charge balanced. Transport between compartments.
Compounds:
- Apelin (1-12) (MNXM1107838; biggM:CE4724), C60H105N22O15S, charge 3, SMILES CSCC[C@@H]([NH+]=C([O-])[C@@H]1CCCN1C(=O)C[NH+]=C([O-])[C@@H](CCCC[NH3+])[NH+]=C([O-])[C@H](CC1=C[NH+]=CN1)[NH+]=C([O-])[C@@H](C[O-])[NH+]=C([O-])[C@H](CC(C)C)[NH+]=C([O-])[C@@H](CCCNC(N)=[NH2+])[NH+]=C([O-])[C@@H]1CCCN1C(=O)[C@H](CCCNC(N)=[NH2+])[NH+]=C([O-])[C@H]([NH3+])CCC(=[NH2+])[O-])C(=O)N1CCC[C@@H]1C(=O)[O-]

The same reaction in each source database:
- BiGG EX_CE4724_e (Apelin (1-12) exchange): Apelin (1-12) [model boundary] = Apelin (1-12) [extracellular]
